EC 4.2.99.24: thebaine synthase (BRENDA)
BRENDA pathways: morphine biosynthesis
KEGG pathways: Biosynthesis of secondary metabolites; Isoquinoline alkaloid biosynthesis
MetaCyc pathways: morphine biosynthesis

Chen, X.; Hagel, J.M.; Chang, L.; Tucker, J.E.; Shiigi, S.A.; Yelpaala, Y.; Chen, H.Y.; Estrada, R.; Colbeck, J.; Enquist-Newman, M.; Ibanez, A.B.; Cottarel, G.; Vidanes, G.M.; Facchini, P.J. A pathogenesis-related 10 protein catalyzes the final step in thebaine biosynthesis (2018), Nat. Chem. Biol., 14, 738-743 .
Organisms: Papaver somniferum
Protein: THS2 (A0A2U9GGW3), THS1 (A0A2U9GHG9) (THS2 (A0A2U9GGW3): isoform THS2; THS1 (A0A2U9GHG9): isoform THS1)
Substrates and products: salutaridinol 7-O-acetate -> thebaine + acetate
KM: 0.022 mM for salutaridinol 7-O-acetate (allosteric enzyme, Ka value, pH not specified in the publication, temperature not specified in the publication)
Function: physiological function (suppression of THS transcript abundance causes a substantial reduction in thebaine levels and a significant accumulation of the upstream intermediates salutaridinol and reticuline)
Source tissue: latex
Subunits: dimer (2 * 17000, SDS-PAGE)
Molecular weight: 40000 Da (gel filtration)
pH optimum: 8
Cloning: expression in Escherichia coli
Names used: THS1; THS2

Fisinger, U.; Grobe, N.; Zenk, M. Thebaine synthase A new enzyme in the morphine pathway in Papaver somniferum (2007), Nat. Prod. Commun., 2, 249-253 .
Organisms: Papaver somniferum
Natural substrates and products: salutaridinol 7-O-acetate -> thebaine + acetate
KM: 0.25 mM for salutaridinol 7-O-acetate (pH 7.5, 37°C)
Source tissue: latex
pH optimum: 7.5
Temperature optimum: 37 °C
Purification: partial